Organism: Homo sapiens

Receptors in cell-cell communication lists:
1. TLR7 (Toll-like receptor 7): listed by MetaLinksDB; metabolite activation; score 800

Ligand: Docosanol